Pathway figure: Meiotic recombination
Paper: Prelude to a Division. Needhi Bhalla, et al. Annu Rev Cell Dev Biol. ;24:397-424. PMC4435778, F5
Possible Homo sapiens genes, matched automatically to the figure's text: SPO11, RAD51, DMC1

Caption: Meiotic recombination. (a–c) Double-strand break (DSB) formation and resection. DSB formation is catalyzed by the Spo11 enzyme (orange ovals) (b). Endonuclease activity releases Spo11 covalently bound to an oligonucleotide, and 5′-to-3′ exonuclease activity exposes single-stranded (ss) 3′ ends. Recombinases such as Rad51 and/or Dmc1 coat the ssDNA tail and catalyze strand invasion into the intact DNA duplex of a homologous chromosome (c). (d–f) Crossover pathway. Invasion of the Rad51/Dmc1-containing nucleoprotein filament results in an asymmetric strand-exchange intermediate (d). DNA synthesis (dashed line) is primed from the invading 3′ end. The second end is captured and primes DNA synthesis. Ligation produces a double Holliday junction (DHJ) (e). The DHJ is resolved by an unknown enzyme to produce a mature crossover with the exchange of flanking DNA (f). (g–i) Noncrossover pathway by synthesis-dependent strand annealing (SDSA). Strand invasion (g) and DNA synthesis (h) are inferred but have not been experimentally detected. The newly synthesized DNA strand is displaced and anneals with the other DSB end; break repair is accomplished by DNA synthesis and ligation.
